# m line
Organism: Homo sapiens
Source: Ramilowski location, location

Members (5):
- ANK1, CMYA5, ENO1, OBSCN, TRIM63